Transcription factor: INSM1 (INSM transcriptional repressor 1)
Organism: Homo sapiens
Source: CollecTRI
Content: signed transcription factor to target gene interactions collected from curated and text-mined resources

Activated targets (1):
- NEUROD1 (neuronal differentiation 1): ExTRI, Pavlidis2021; PMID 11842116, 16569215, 24407176

Repressed targets (1):
- INSM1 (INSM transcriptional repressor 1): ExTRI, Pavlidis2021; PMID 11842116, 12890672, 16052225, 17300785, 19604042, 23079673

Targets with no sign in the literature, counted as activated by default (4):
- CREBBP (CREB binding lysine acetyltransferase): ExTRI; PMID 17300785
- INS (insulin): ExTRI; PMID 18417529, 20215568, 24407176
- PAX6 (paired box 6): Pavlidis2021; PMID 11842116
- RGN (regucalcin): ExTRI; PMID 16964421
